MNXR174279: ribonuclease F

Reaction: 5-hydroxyoligonucleotides (MNXM488347) + 3-phosphooligonucleotides (MNXM734592) = tRNA-precursors (MNXM722277) + H2O (WATER)
Not balanced or not checked.
EC numbers: 3.1.27.7 (ribonuclease F)

The same reaction in each source database:
- ModelSEED rxn17845 (ribonuclease F; 3.1.27.7-RXN.c; ribonuclease F (E. coli)): H2O + tRNA-precursors = 3-phosphooligonucleotides + 5-hydroxyoligonucleotides
